A KEGG ortholog group

## Reactions catalysed
- Octanoyl-CoA + 2-O-[alpha-D-Glucopyranosyl-(1->6)-alpha-D-glucopyranosyl]-D-glycerate <=> CoA + 2-O-[6-O-Octanoyl-alpha-D-glucopyranosyl-(1->6)-alpha-D-glucopyranosyl]-D-glycerate (R12159)

## Functional classification
- KEGG Orthology (KO) > Not Included in Pathway or Brite > Unclassified: metabolism > Enzymes with EC numbers
- Enzymes > 2. Transferases > 2.3  Acyltransferases > 2.3.1  Transferring groups other than aminoacyl groups > 2.3.1.273  this ortholog

This ortholog is diglucosylglycerate octanoyltransferase.
KEGG ortholog K22797
Symbol: octT
EC: 2.3.1.273

## Genes in model organisms
- Mycobacterium tuberculosis H37Rv: Rv2418c

## References
- Maranha A et al. Octanoylation of early intermediates of mycobacterial methylglucose lipopolysaccharides. Sci Rep 5:13610 (2015) doi:10.1038/srep13610
